MNXR106406: ATP:5-hydroxymethyldeoxycytidylate phosphotransferase

Reaction: 5-hydroxymethyl-dCMP (MNXM2949) + ATP (MNXM3) = ADP (MNXM40333) + 5-hydroxymethyl-dCDP (MNXM56896)
Mass and charge balanced.
Compounds:
- 5-hydroxymethyl-dCMP (MNXM2949; chebi:57962), C10H14N3O8P, charge -2, SMILES NC1=NC(=O)N([C@H]2C[C@H](O)[C@@H](COP(=O)([O-])[O-])O2)C=C1CO
- ATP (MNXM3; chebi:30616), C10H12N5O13P3, charge -4, SMILES NC1=NC=NC2=C1N=CN2[C@@H]1O[C@H](COP(=O)([O-])OP(=O)([O-])OP(=O)([O-])[O-])[C@@H](O)[C@H]1O
- ADP (MNXM40333; chebi:456216), C10H12N5O10P2, charge -3, SMILES NC1=NC=NC2=C1N=CN2[C@@H]1O[C@H](COP(=O)([O-])OP(=O)([O-])[O-])[C@@H](O)[C@H]1O
- 5-hydroxymethyl-dCDP (MNXM56896; chebi:145464), C10H14N3O11P2, charge -3, SMILES NC1=NC(=O)N([C@H]2C[C@H](O)[C@@H](COP(=O)([O-])OP(=O)([O-])[O-])O2)C=C1CO
EC numbers: 2.7.4.12 (T2-induced deoxynucleotide kinase)

The same reaction in each source database:
- KEGG R00140 (ATP:5-hydroxymethyldeoxycytidylate phosphotransferase): 2'-Deoxy-5-hydroxymethylcytidine-5'-diphosphate + ADP <=> 5-Hydroxymethyldeoxycytidylate + ATP
- Rhea 62120: 5-hydroxymethyl-dCMP + ATP = 5-hydroxymethyl-dCDP + ADP
- ModelSEED rxn00108 (ATP:5-hydroxymethyldeoxycytidylate phosphotransferase; R00140): ADP + 2'-Deoxy-5-hydroxymethylcytidine-5'-diphosphate = ATP + H+ + 5-Hydroxymethyldeoxycytidylate
